Organism: Rattus norvegicus
Source: PhosphoSitePlus regulatory sites

Modified sites with a known effect (2):
- T225 phosphorylation: MTPHLLAtSSLMPFS | process: endocytosis, induced | note: PMA induced internalization of NTCP | PMID 24008362
- S226 phosphorylation: TPHLLATsSLMPFSG | function: intracellular localization | process: endocytosis, induced | note: PMA induced internalization of NTCP | PMID 16027164; 24008362

Protein: Slc10a1 (solute carrier family 10 member 1)
Protein type: Membrane protein, integral; Membrane protein, multi-pass; Transporter
UniProt: P26435
